Transcription factor: HOXA7 (homeobox A7)
Species: Homo sapiens
Database: CollecTRI
Content: signed transcription factor to target gene interactions collected from curated and text-mined resources

Activated targets (4):
- CDH1 (cadherin 1): TRRUST; PMID 11742062
- EGFR (epidermal growth factor receptor): GEREDB; PMID 20540809
- MEIS1 (Meis homeobox 1): GEREDB; PMID 16648484
- VIM (vimentin): TRRUST; PMID 11742062

Repressed targets (1):
- TGM1 (transglutaminase 1): SIGNOR; PMID 11435435

Targets with no sign in the literature, counted as activated by default (9):
- ACTB (actin beta): ExTRI; PMID 2568891
- CDKN1B (cyclin dependent kinase inhibitor 1B): ExTRI; PMID 17311291
- EPB41 (erythrocyte membrane protein band 4.1): ExTRI; PMID 21951842
- FN1 (fibronectin 1): ExTRI; PMID 14704364
- HOXA7 (homeobox A7): ExTRI; PMID 22085718
- IVL (involucrin): ExTRI, NTNU curated, SIGNOR, TRRUST; PMID 11435435
- KRT10 (keratin 10): SIGNOR, TRRUST; PMID 11435435
- PCGF2 (polycomb group ring finger 2): ExTRI; PMID 22085718
- TERT (telomerase reverse transcriptase): TRRUST; PMID 20686504
